MNXR204423: reaction in the MetaNetX namespace

Reaction: R total 2 position (MNXM1563867) + cholesterol (MNXM726122) = cholesterol ester (MNXM1564118) + H2O (WATER)
Not balanced or not checked.
Compounds:
- R total 2 position (MNXM1563867; vmhM:Rtotal2), CO2*, charge -1, SMILES [*]C(=O)[O-]
- cholesterol (MNXM726122; chebi:16113), C27H46O, charge 0, SMILES CC(C)CCC[C@@H](C)[C@H]1CC[C@H]2[C@@H]3CC=C4C[C@@H](O)CC[C@]4(C)[C@H]3CC[C@]12C
- cholesterol ester (MNXM1564118; vmhM:xolest2_hs), C28H45O2*, charge 0, SMILES [*]C(=O)O[C@H]1CC[C@@]2(C)C(=CC[C@H]3[C@@H]4CC[C@H]([C@H](C)CCCC(C)C)[C@@]4(C)CC[C@@H]32)C1
- H2O (WATER; mnx:WATER), H2O, charge 0, SMILES [H]O[H]

The same reaction in each source database:
- VMH CHEAH: Water + cholesterol ester => h + R total 2 position + cholesterol
